L-isoleucine biosynthesis in Burkholderia mallei (strain SAVP1)

Class: Amino-acid biosynthesis

Sub-pathway: L-isoleucine from 2-oxobutanoate
Step 2 of 4: Ketol-acid reductoisomerase (NADP(+)), gene ilvC (BMASAVP1_A1115), UniProt A1V2K2, EC 1.1.1.86
  (2R)-2,3-dihydroxy-3-methylbutanoate + NADP(+) = (2S)-2-acetolactate + NADPH + H(+) [RHEA:22068]
  (2R,3R)-2,3-dihydroxy-3-methylpentanoate + NADP(+) = (S)-2-ethyl-2-hydroxy-3-oxobutanoate + NADPH + H(+) [RHEA:13493]
  Cofactors: Mg(2+)
  Evidence for the pathway: by sequence model
Step 3 of 4: Dihydroxy-acid dehydratase, gene ilvD (BMASAVP1_A2334), UniProt A1V5Z0, EC 4.2.1.9
  (2R)-2,3-dihydroxy-3-methylbutanoate => 3-methyl-2-oxobutanoate + H2O [RHEA:24809]
  (2R,3R)-2,3-dihydroxy-3-methylpentanoate => (S)-3-methyl-2-oxopentanoate + H2O [RHEA:27694]
  Cofactors: [2Fe-2S] cluster, Mg(2+)
  Evidence for the pathway: by sequence model
